# ABHD5 (abhydrolase domain containing 5, lysophosphatidic acid acyltransferase)

Organism: Homo sapiens
Source: PhosphoSitePlus regulatory sites

Modified sites with a known effect (1):
- S237 phosphorylation: PDFKRKYsSMFEDDT | domain Abhydrolase_1 | function: protein stabilization; molecular association, regulation; protein conformation | protein binding: ABHD5 (disrupted) | PMID 35474805

Protein type: EC 2.3.1.51; Lipase; Transferase
UniProt: Q8WTS1
